Reaction: protoporphyrin IX + 3 a quinol = protoporphyrinogen IX + 3 a quinone
Mass and charge balanced.

The same reaction in each source database:
- Rhea: protoporphyrinogen IX + 3 a quinone = protoporphyrin IX + 3 a quinol

Names: protoporphyrinogen IX dehydrogenase (quinone)
EC numbers: 1.3.5.3 (protoporphyrinogen IX dehydrogenase (quinone))
Source identifiers: Rhea 65032
MetaNetX MNXR194347
